Uqcr11 (MGI:MGI:1913844)
GO-CAM causal activity model. Organism: Mus musculus.

Other statements:
- Uqcr11 (located in mitochondrial inner membrane) [PMID 12865426]
- Uqcr11 (located in mitochondrion (part of brain)) [PMID 14651853]
- Uqcr11 (located in mitochondrion (part of heart)) [PMID 14651853]
- Uqcr11 (located in mitochondrion (part of liver)) [PMID 14651853]
- Uqcr11 (located in mitochondrion (part of metanephros)) [PMID 14651853]
- Uqcr11 (located in mitochondrion) [PMID 16120479]